BioModels MODEL1208280001: Geier2011 - Integrin activation

Publication: PMID 22110576

Geier2011 - Integrin activation
Rule based model that integrates the available data to test the biololical hypotheses regarding the role of talin, Dok1 and PIPKI in integrin activation.
This model is described in the article:
A computational analysis of the dynamic roles of talin, Dok1, and PIPKI for integrin activation.
Geier F, Fengos G, Iber D.
PLoS One. 2011;6(11):e24808.
Abstract:
Integrin signaling regulates cell migration and plays a pivotal role in developmental processes and cancer metastasis. Integrin signaling has been studied extensively and much data is available on pathway components and interactions. Yet the data is fragmented and an integrated model is missing. We use a rule-based modeling approach to integrate available data and test biological hypotheses regarding the role of talin, Dok1 and PIPKI in integrin activation. The detailed biochemical characterization of integrin signaling provides us with measured values for most of the kinetics parameters. However, measurements are not fully accurate and the cellular concentrations of signaling proteins are largely unknown and expected to vary substantially across different cellular conditions. By sampling model behaviors over the physiologically realistic parameter range we find that the model exhibits only two different qualitative behaviors and these depend mainly on the relative protein concentrations, which offers a powerful point of control to the cell. Our study highlights the necessity to characterize model behavior not for a single parameter optimum, but to identify parameter sets that characterize different signaling modes.

Compartments: default

Species
- x1
- x10
- x100
- x101
- x11
- x12
- x13
- x14
- x15
- x16
- x17
- x18
- x19
- x20
- x2
- x21
- x22
- x23
- x24
- x25
- x26
- x27
- x28
- x29
- x30
- x3
- x31
- x32
- x33
- x34
- x35
- x36
- x37
- x38
- x39
- x40
- x4
- x41
- x42
- x43
- x44
- x45
- x46
- x47
- x48
- x49
- x5
- x50
- x51
- x52
- x53
- x54
- x55
- x56
- x57
- x58
- x59
- x6
- x60
- x61
- x62
- x63
- x64
- x65
- x66
- x67
- x68
- x69
- x7
- x70
- x71
- x72
- x73
- x74
- x75
- x76
- x77
- x78
- x79
- x8
- x80
- x81
- x82
- x83
- x84
- x85
- x86
- x87
- x88
- x89
- x9
- x90
- x91
- x92
- x93
- x94
- x95
- x96
- x97
- x98
- x99
- x102
- x103
- x104
- x105
- x106
- x107
- x108

Reactions
1. f1: x2 => x7
   rate = k1on * x2
2. f2: x3 => x8
   rate = k5on * x3
3. f3: x4 + x6 => (nothing)
   rate = k10on * x4 * x6
4. f4: x4 => (nothing)
   rate = k16on * x4
5. f5: x5 => (nothing)
   rate = k16on * x5
6. f6: x6 => (nothing)
   rate = k16on * x6
7. f7: x7 => x2
   rate = k1off * x7
8. f8: x1 + x7 => x13
   rate = k2on * x7 * x1
9. f9: x7 + x11 => x14
   rate = k3bon * x11 * x7
10. f10: x8 => x3
   rate = k5off * x8
11. f11: x2 + x8 => x15
   rate = k6on * x8 * x2
12. f12: x7 + x8 => x16
   rate = k6on * x8 * x7
13. f13: x8 + x12 => x17
   rate = k6on * x8 * x12
14. f14: x10 + x12 => (nothing)
   rate = k10on * x10 * x12
15. f15: x9 => (nothing)
   rate = k10off * x9
16. f16: x9 + x4 => (nothing)
   rate = k10on * x4 * x9
17. f17: x10 => (nothing)
   rate = k11b * x10
18. f18: x10 => (nothing)
   rate = k16off * x10
19. f19: x9 => (nothing)
   rate = k16on * x9
20. f20: x11 => (nothing)
   rate = k16off * x11
21. f21: x12 => (nothing)
   rate = k17offA * x12
22. f22: x15 => x16
   rate = k1on * x15
23. f23: x16 => x15
   rate = k1off * x16
24. f24: x14 => x2
   rate = k1off * x14
25. f25: x1 + x14 => x21
   rate = k2on * x14 * x1
26. f26: x1 + x16 => x22
   rate = k2on * x16 * x1
27. f27: x13 => x1 + x7
   rate = k2off * x13
28. f28: x7 + x20 => x23
   rate = k3aon * x20 * x7
29. f29: x13 + x20 => x24
   rate = k3aon * x20 * x13
30. f30: x16 + x20 => x25
   rate = k3aon * x20 * x16
31. f31: x13 + x11 => x21
   rate = k3bon * x11 * x13
32. f32: x16 + x11 => x26
   rate = k3bon * x11 * x16
33. f33: x14 => x7
   rate = k3boff * x14
34. f34: x8 + x13 => x22
   rate = k6on * x8 * x13
35. f35: x8 + x14 => x26
   rate = k6on * x8 * x14
36. f36: x15 => x2 + x8
   rate = k6off * x15
37. f37: x16 => x7 + x8
   rate = k6off * x16
38. f38: x8 + x18 => x27
   rate = k6on * x8 * x18
39. f39: x17 => x8
   rate = k6off * x17
40. f40: x17 + x10 => x27
   rate = k10on * x10 * x17
41. f41: x12 + x20 => (nothing)
   rate = k10on * x20 * x12
42. f42: x17 + x20 => x29
   rate = k10on * x20 * x17
43. f43: x18 => (nothing)
   rate = k10off * x18
44. f44: x18 + x10 => (nothing)
   rate = k10on * x10 * x18
45. f45: x18 + x20 => (nothing)
   rate = k10on * x20 * x18
46. f46: x19 => (nothing)
   rate = k10off * x19
47. f47: x18 => (nothing)
   rate = k11b * x18
48. f48: x20 => (nothing)
   rate = k12 * x20
49. f49: x20 => (nothing)
   rate = k16off * x20
50. f50: x18 => (nothing)
   rate = k16off * x18
51. f51: x19 => (nothing)
   rate = k16on * x19
52. f52: x26 => x15
   rate = k1off * x26
53. f53: x1 + x23 => x24
   rate = k2on * x23 * x1
54. f54: x1 + x25 => x33
   rate = k2on * x25 * x1
55. f55: x1 + x26 => x34
   rate = k2on * x26 * x1
56. f56: x21 => x1 + x14
   rate = k2off * x21
57. f57: x22 => x1 + x16
   rate = k2off * x22
58. f58: x24 => x1 + x23
   rate = k2off * x24
59. f59: x22 + x20 => x33
   rate = k3aon * x20 * x22
60. f60: x23 => x7
   rate = k3aoff * x23
61. f61: x24 => x13
   rate = k3aoff * x24
62. f62: x25 => x16
   rate = k3aoff * x25
63. f63: x22 + x11 => x34
   rate = k3bon * x11 * x22
64. f64: x21 => x13
   rate = k3boff * x21
65. f65: x26 => x16
   rate = k3boff * x26
66. f66: x8 + x21 => x34
   rate = k6on * x8 * x21
67. f67: x8 + x23 => x25
   rate = k6on * x8 * x23
68. f68: x8 + x24 => x33
   rate = k6on * x8 * x24
69. f69: x22 => x8 + x13
   rate = k6off * x22
70. f70: x25 => x8 + x23
   rate = k6off * x25
71. f71: x26 => x8 + x14
   rate = k6off * x26
72. f72: x8 + x28 => x29
   rate = k6on * x8 * x28
73. f73: x8 + x30 => x35
   rate = k6on * x8 * x30
74. f74: x8 + x31 => x36
   rate = k6on * x8 * x31
75. f75: x27 => x8
   rate = k6off * x27
76. f76: x29 => x8
   rate = k6off * x29
77. f77: x22 => x37
   rate = k7 * x22
78. f78: x27 => x17
   rate = k10off * x27
79. f79: x28 => (nothing)
   rate = k10off * x28
80. f80: x29 => x17
   rate = k10off * x29
81. f81: x27 + x10 => x35
   rate = k10on * x10 * x27
82. f82: x10 + x28 => (nothing)
   rate = k10on * x10 * x28
83. f83: x29 + x10 => x39
   rate = k10on * x10 * x29
84. f84: x27 + x20 => x36
   rate = k10on * x20 * x27
85. f85: x20 + x28 => (nothing)
   rate = k10on * x20 * x28
86. f86: x29 + x20 => x41
   rate = k10on * x20 * x29
87. f87: x30 => (nothing)
   rate = k10off * x30
88. f88: x31 => (nothing)
   rate = k10off * x31
89. f89: x32 + x6 => (nothing)
   rate = k10on * x32 * x6
90. f90: x32 + x9 => (nothing)
   rate = k10on * x32 * x9
91. f91: x27 => x29
   rate = k11b * x27
92. f92: x30 => (nothing)
   rate = k11b * x30
93. f93: x30 => (nothing)
   rate = k11b * x30
94. f94: x31 => (nothing)
   rate = k11b * x31
95. f95: x32 => (nothing)
   rate = k12 * x32
96. f96: x32 => (nothing)
   rate = k16on * x32
97. f97: x28 => (nothing)
   rate = k16off * x28
98. f98: x30 => (nothing)
   rate = k17offB * x30
99. f99: x31 => (nothing)
   rate = k17offB * x31
100. f100: x33 => x1 + x25
   rate = k2off * x33
101. f101: x34 => x1 + x26
   rate = k2off * x34
102. f102: x37 => x1 + x44
   rate = k2off * x37
103. f103: x37 + x20 => x45
   rate = k3aon * x20 * x37
104. f104: x33 => x22
   rate = k3aoff * x33
105. f105: x37 + x11 => x46
   rate = k3bon * x11 * x37
106. f106: x34 => x22
   rate = k3boff * x34
107. f107: x33 => x8 + x24
   rate = k6off * x33
108. f108: x34 => x8 + x21
   rate = k6off * x34
109. f109: x37 => x13 + x47
   rate = k6off * x37
110. f110: x8 + x38 => x39
   rate = k6on * x8 * x38
111. f111: x8 + x40 => x41
   rate = k6on * x8 * x40
112. f112: x35 => x8
   rate = k6off * x35
113. f113: x36 => x8
   rate = k6off * x36
114. f114: x39 => x8
   rate = k6off * x39
115. f115: x41 => x8
   rate = k6off * x41
116. f116: x33 => x45
   rate = k7 * x33
117. f117: x34 => x46
   rate = k7 * x34
118. f118: x37 => x48
   rate = k9 * x37
119. f119: x35 => x27
   rate = k10off * x35
120. f120: x36 => x27
   rate = k10off * x36
121. f121: x38 => (nothing)
   rate = k10off * x38
122. f122: x39 => x29
   rate = k10off * x39
123. f123: x40 => (nothing)
   rate = k10off * x40
124. f124: x41 => x29
   rate = k10off * x41
125. f125: x42 => (nothing)
   rate = k10off * x42
126. f126: x42 + x4 => (nothing)
   rate = k10on * x4 * x42
127. f127: x42 + x32 => (nothing)
   rate = k10on * x32 * x42
128. f128: x43 => (nothing)
   rate = k10off * x43
129. f129: x35 => x36
   rate = k11b * x35
130. f130: x35 => x39
   rate = k11b * x35
131. f131: x36 => x41
   rate = k11b * x36
132. f132: x38 => (nothing)
   rate = k11b * x38
133. f133: x39 => x41
   rate = k11b * x39
134. f134: x37 => x22
   rate = k13 * x37
135. f135: x42 => (nothing)
   rate = k16on * x42
136. f136: x43 => (nothing)
   rate = k16on * x43
137. f137: x38 => (nothing)
   rate = k17offB * x38
138. f138: x40 => (nothing)
   rate = k17offB * x40
139. f139: x44 => x51
   rate = k1off * x44
140. f140: x1 + x44 => x37
   rate = k2on * x44 * x1
141. f141: x45 => x1 + x52
   rate = k2off * x45
142. f142: x46 => x1 + x53
   rate = k2off * x46
143. f143: x48 => x1 + x54
   rate = k2off * x48
144. f144: x44 + x20 => x52
   rate = k3aon * x20 * x44
145. f145: x45 => x37
   rate = k3aoff * x45
146. f146: x44 + x11 => x53
   rate = k3bon * x11 * x44
147. f147: x46 => x37
   rate = k3boff * x46
148. f148: x48 + x20 => x55
   rate = k3aon * x20 * x48
149. f149: x48 + x11 => x56
   rate = k3bon * x11 * x48
150. f150: x2 + x47 => x51
   rate = k6on * x47 * x2
151. f151: x7 + x47 => x44
   rate = k6on * x47 * x7
152. f152: x13 + x47 => x37
   rate = k6on * x47 * x13
153. f153: x14 + x47 => x53
   rate = k6on * x47 * x14
154. f154: x21 + x47 => x46
   rate = k6on * x47 * x21
155. f155: x23 + x47 => x52
   rate = k6on * x47 * x23
156. f156: x24 + x47 => x45
   rate = k6on * x47 * x24
157. f157: x44 => x7 + x47
   rate = k6off * x44
158. f158: x45 => x24 + x47
   rate = k6off * x45
159. f159: x46 => x21 + x47
   rate = k6off * x46
160. f160: x48 => x47 + x57
   rate = k6off * x48
161. f161: x47 + x12 => x58
   rate = k6on * x47 * x12
162. f162: x47 + x18 => x59
   rate = k6on * x47 * x18
163. f163: x47 + x28 => x60
   rate = k6on * x47 * x28
164. f164: x47 + x30 => x61
   rate = k6on * x47 * x30
165. f165: x47 + x31 => x62
   rate = k6on * x47 * x31
166. f166: x47 + x38 => x63
   rate = k6on * x47 * x38
167. f167: x47 + x40 => x64
   rate = k6on * x47 * x40
168. f168: x44 => x54
   rate = k9 * x44
169. f169: x49 => (nothing)
   rate = k10off * x49
170. f170: x50 => (nothing)
   rate = k10off * x50
171. f171: x44 => x16
   rate = k13 * x44
172. f172: x45 => x33
   rate = k13 * x45
173. f173: x46 => x34
   rate = k13 * x46
174. f174: x47 => x8
   rate = k13 * x47
175. f175: x48 => x65
   rate = k13 * x48
176. f176: x49 => (nothing)
   rate = k16on * x49
177. f177: x50 => (nothing)
   rate = k16on * x50
178. f178: x51 => x44
   rate = k1on * x51
179. f179: x54 => x66
   rate = k1off * x54
180. f180: x53 => x51
   rate = k1off * x53
181. f181: x1 + x52 => x45
   rate = k2on * x52 * x1
182. f182: x1 + x53 => x46
   rate = k2on * x53 * x1
183. f183: x1 + x54 => x48
   rate = k2on * x54 * x1
184. f184: x55 => x1 + x67
   rate = k2off * x55
185. f185: x56 => x1 + x68
   rate = k2off * x56
186. f186: x57 => x1 + x69
   rate = k2off * x57
187. f187: x65 => x1 + x70
   rate = k2off * x65
188. f188: x52 => x44
   rate = k3aoff * x52
189. f189: x53 => x44
   rate = k3boff * x53
190. f190: x54 + x20 => x67
   rate = k3aon * x20 * x54
191. f191: x57 + x20 => x71
   rate = k3aon * x20 * x57
192. f192: x65 + x20 => x72
   rate = k3aon * x20 * x65
193. f193: x55 => x48
   rate = rateLaw1 * x55
194. f194: x54 + x11 => x68
   rate = k3bon * x11 * x54
195. f195: x57 + x11 => x73
   rate = k3bon * x11 * x57
196. f196: x65 + x11 => x74
   rate = k3bon * x11 * x65
197. f197: x56 => x48
   rate = rateLaw2 * x56
198. f198: x8 + x57 => x65
   rate = k6on * x8 * x57
199. f199: x47 + x57 => x48
   rate = k6on * x47 * x57
200. f200: x51 => x2 + x47
   rate = k6off * x51
201. f201: x52 => x23 + x47
   rate = k6off * x52
202. f202: x53 => x14 + x47
   rate = k6off * x53
203. f203: x54 => x47 + x69
   rate = k6off * x54
204. f204: x55 => x47 + x71
   rate = k6off * x55
205. f205: x56 => x47 + x73
   rate = k6off * x56
206. f206: x65 => x8 + x57
   rate = k6off * x65
207. f207: x58 => x47
   rate = k6off * x58
208. f208: x59 => x47
   rate = k6off * x59
209. f209: x60 => x47
   rate = k6off * x60
210. f210: x61 => x47
   rate = k6off * x61
211. f211: x62 => x47
   rate = k6off * x62
212. f212: x63 => x47
   rate = k6off * x63
213. f213: x64 => x47
   rate = k6off * x64
214. f214: x65 => x48
   rate = k7 * x65
215. f215: x58 => x75
   rate = k8 * x58
216. f216: x59 => x76
   rate = k8 * x59
217. f217: x60 => x77
   rate = k8 * x60
218. f218: x61 => x78
   rate = k8 * x61
219. f219: x62 => x79
   rate = k8 * x62
220. f220: x63 => x80
   rate = k8 * x63
221. f221: x64 => x81
   rate = k8 * x64
222. f222: x51 => x66
   rate = k9 * x51
223. f223: x58 + x10 => x59
   rate = k10on * x10 * x58
224. f224: x58 + x20 => x60
   rate = k10on * x20 * x58
225. f225: x59 => x58
   rate = k10off * x59
226. f226: x60 => x58
   rate = k10off * x60
227. f227: x59 + x10 => x61
   rate = k10on * x10 * x59
228. f228: x60 + x10 => x63
   rate = k10on * x10 * x60
229. f229: x59 + x20 => x62
   rate = k10on * x20 * x59
230. f230: x60 + x20 => x64
   rate = k10on * x20 * x60
231. f231: x61 => x59
   rate = k10off * x61
232. f232: x62 => x59
   rate = k10off * x62
233. f233: x63 => x60
   rate = k10off * x63
234. f234: x64 => x60
   rate = k10off * x64
235. f235: x59 => x60
   rate = k11b * x59
236. f236: x61 => x62
   rate = k11b * x61
237. f237: x61 => x63
   rate = k11b * x61
238. f238: x62 => x64
   rate = k11b * x62
239. f239: x63 => x64
   rate = k11b * x63
240. f240: x51 => x15
   rate = k13 * x51
241. f241: x52 => x25
   rate = k13 * x52
242. f242: x53 => x26
   rate = k13 * x53
243. f243: x54 => x70
   rate = k13 * x54
244. f244: x55 => x72
   rate = k13 * x55
245. f245: x56 => x74
   rate = k13 * x56
246. f246: x58 => x17
   rate = k13 * x58
247. f247: x59 => x27
   rate = k13 * x59
248. f248: x60 => x29
   rate = k13 * x60
249. f249: x61 => x35
   rate = k13 * x61
250. f250: x62 => x36
   rate = k13 * x62
251. f251: x63 => x39
   rate = k13 * x63
252. f252: x64 => x41
   rate = k13 * x64
253. f253: x57 => x13
   rate = k15 * x57
254. f254: x66 => x54
   rate = k1on * x66
255. f255: x69 => x82
   rate = k1off * x69
256. f256: x70 => x83
   rate = k1off * x70
257. f257: x68 => x66
   rate = k1off * x68
258. f258: x1 + x67 => x55
   rate = k2on * x67 * x1
259. f259: x1 + x68 => x56
   rate = k2on * x68 * x1
260. f260: x1 + x69 => x57
   rate = k2on * x69 * x1
261. f261: x1 + x70 => x65
   rate = k2on * x70 * x1
262. f262: x71 => x1 + x84
   rate = k2off * x71
263. f263: x72 => x1 + x85
   rate = k2off * x72
264. f264: x73 => x1 + x86
   rate = k2off * x73
265. f265: x74 => x1 + x87
   rate = k2off * x74
266. f266: x69 + x20 => x84
   rate = k3aon * x20 * x69
267. f267: x70 + x20 => x85
   rate = k3aon * x20 * x70
268. f268: x67 => x54
   rate = rateLaw1 * x67
269. f269: x71 => x57
   rate = rateLaw1 * x71
270. f270: x72 => x65
   rate = rateLaw1 * x72
271. f271: x69 + x11 => x86
   rate = k3bon * x11 * x69
272. f272: x70 + x11 => x87
   rate = k3bon * x11 * x70
273. f273: x68 => x54
   rate = rateLaw2 * x68
274. f274: x73 => x57
   rate = rateLaw2 * x73
275. f275: x74 => x65
   rate = rateLaw2 * x74
276. f276: x8 + x69 => x70
   rate = k6on * x8 * x69
277. f277: x8 + x71 => x72
   rate = k6on * x8 * x71
278. f278: x8 + x73 => x74
   rate = k6on * x8 * x73
279. f279: x47 + x69 => x54
   rate = k6on * x47 * x69
280. f280: x47 + x71 => x55
   rate = k6on * x47 * x71
281. f281: x47 + x73 => x56
   rate = k6on * x47 * x73
282. f282: x66 => x47 + x82
   rate = k6off * x66
283. f283: x67 => x47 + x84
   rate = k6off * x67
284. f284: x68 => x47 + x86
   rate = k6off * x68
285. f285: x70 => x8 + x69
   rate = k6off * x70
286. f286: x72 => x8 + x71
   rate = k6off * x72
287. f287: x74 => x8 + x73
   rate = k6off * x74
288. f288: x75 => x47
   rate = k6off * x75
289. f289: x76 => x47
   rate = k6off * x76
290. f290: x77 => x47
   rate = k6off * x77
291. f291: x78 => x47
   rate = k6off * x78
292. f292: x79 => x47
   rate = k6off * x79
293. f293: x80 => x47
   rate = k6off * x80
294. f294: x81 => x47
   rate = k6off * x81
295. f295: x72 => x55
   rate = k7 * x72
296. f296: x74 => x56
   rate = k7 * x74
297. f297: x75 + x10 => x76
   rate = k10on * x10 * x75
298. f298: x75 + x20 => x77
   rate = k10on * x20 * x75
299. f299: x76 => x75
   rate = k10off * x76
300. f300: x77 => x75
   rate = k10off * x77
301. f301: x76 + x10 => x78
   rate = k10on * x10 * x76
302. f302: x77 + x10 => x80
   rate = k10on * x10 * x77
303. f303: x76 + x20 => x79
   rate = k10on * x20 * x76
304. f304: x77 + x20 => x81
   rate = k10on * x20 * x77
305. f305: x78 => x76
   rate = k10off * x78
306. f306: x79 => x76
   rate = k10off * x79
307. f307: x80 => x77
   rate = k10off * x80
308. f308: x81 => x77
   rate = k10off * x81
309. f309: x76 => x77
   rate = k11a * x76
310. f310: x78 => x80
   rate = k11a * x78
311. f311: x79 => x81
   rate = k11a * x79
312. f312: x78 => x79
   rate = k11a * x78
313. f313: x80 => x81
   rate = k11a * x80
314. f314: x76 => x77
   rate = k11b * x76
315. f315: x78 => x79
   rate = k11b * x78
316. f316: x78 => x80
   rate = k11b * x78
317. f317: x79 => x81
   rate = k11b * x79
318. f318: x80 => x81
   rate = k11b * x80
319. f319: x66 => x83
   rate = k13 * x66
320. f320: x67 => x85
   rate = k13 * x67
321. f321: x68 => x87
   rate = k13 * x68
322. f322: x75 => x95
   rate = k13 * x75
323. f323: x76 => x96
   rate = k13 * x76
324. f324: x77 => x97
   rate = k13 * x77
325. f325: x78 => x98
   rate = k13 * x78
326. f326: x79 => x99
   rate = k13 * x79
327. f327: x80 => x100
   rate = k13 * x80
328. f328: x81 => x101
   rate = k13 * x81
329. f329: x69 => x7
   rate = k15 * x69
330. f330: x82 => x69
   rate = k1on * x82
331. f331: x83 => x70
   rate = k1on * x83
332. f332: x86 => x82
   rate = k1off * x86
333. f333: x87 => x83
   rate = k1off * x87
334. f334: x1 + x84 => x71
   rate = k2on * x84 * x1
335. f335: x1 + x85 => x72
   rate = k2on * x85 * x1
336. f336: x1 + x86 => x73
   rate = k2on * x86 * x1
337. f337: x1 + x87 => x74
   rate = k2on * x87 * x1
338. f338: x84 => x69
   rate = rateLaw1 * x84
339. f339: x85 => x70
   rate = rateLaw1 * x85
340. f340: x86 => x69
   rate = rateLaw2 * x86
341. f341: x87 => x70
   rate = rateLaw2 * x87
342. f342: x8 + x82 => x83
   rate = k6on * x8 * x82
343. f343: x8 + x84 => x85
   rate = k6on * x8 * x84
344. f344: x8 + x86 => x87
   rate = k6on * x8 * x86
345. f345: x47 + x82 => x66
   rate = k6on * x47 * x82
346. f346: x47 + x84 => x67
   rate = k6on * x47 * x84
347. f347: x47 + x86 => x68
   rate = k6on * x47 * x86
348. f348: x83 => x8 + x82
   rate = k6off * x83
349. f349: x85 => x8 + x84
   rate = k6off * x85
350. f350: x87 => x8 + x86
   rate = k6off * x87
351. f351: x8 + x88 => x95
   rate = k6on * x8 * x88
352. f352: x8 + x89 => x96
   rate = k6on * x8 * x89
353. f353: x8 + x90 => x97
   rate = k6on * x8 * x90
354. f354: x8 + x91 => x98
   rate = k6on * x8 * x91
355. f355: x8 + x92 => x99
   rate = k6on * x8 * x92
356. f356: x8 + x93 => x100
   rate = k6on * x8 * x93
357. f357: x8 + x94 => x101
   rate = k6on * x8 * x94
358. f358: x47 + x88 => x75
   rate = k6on * x47 * x88
359. f359: x47 + x89 => x76
   rate = k6on * x47 * x89
360. f360: x47 + x90 => x77
   rate = k6on * x47 * x90
361. f361: x47 + x91 => x78
   rate = k6on * x47 * x91
362. f362: x47 + x92 => x79
   rate = k6on * x47 * x92
363. f363: x47 + x93 => x80
   rate = k6on * x47 * x93
364. f364: x47 + x94 => x81
   rate = k6on * x47 * x94
365. f365: x95 => x8
   rate = k6off * x95
366. f366: x96 => x8
   rate = k6off * x96
367. f367: x97 => x8
   rate = k6off * x97
368. f368: x98 => x8
   rate = k6off * x98
369. f369: x99 => x8
   rate = k6off * x99
370. f370: x100 => x8
   rate = k6off * x100
371. f371: x101 => x8
   rate = k6off * x101
372. f372: x10 + x88 => (nothing)
   rate = k10on * x10 * x88
373. f373: x95 + x10 => x96
   rate = k10on * x10 * x95
374. f374: x20 + x88 => (nothing)
   rate = k10on * x20 * x88
375. f375: x95 + x20 => x97
   rate = k10on * x20 * x95
376. f376: x89 => (nothing)
   rate = k10off * x89
377. f377: x90 => (nothing)
   rate = k10off * x90
378. f378: x96 => x95
   rate = k10off * x96
379. f379: x97 => x95
   rate = k10off * x97
380. f380: x89 + x10 => (nothing)
   rate = k10on * x10 * x89
381. f381: x90 + x10 => (nothing)
   rate = k10on * x10 * x90
382. f382: x96 + x10 => x98
   rate = k10on * x10 * x96
383. f383: x97 + x10 => x100
   rate = k10on * x10 * x97
384. f384: x20 + x89 => (nothing)
   rate = k10on * x20 * x89
385. f385: x20 + x90 => (nothing)
   rate = k10on * x20 * x90
386. f386: x96 + x20 => x99
   rate = k10on * x20 * x96
387. f387: x97 + x20 => x101
   rate = k10on * x20 * x97
388. f388: x91 => (nothing)
   rate = k10off * x91
389. f389: x92 => (nothing)
   rate = k10off * x92
390. f390: x93 => (nothing)
   rate = k10off * x93
391. f391: x94 => (nothing)
   rate = k10off * x94
392. f392: x98 => x96
   rate = k10off * x98
393. f393: x99 => x96
   rate = k10off * x99
394. f394: x100 => x97
   rate = k10off * x100
395. f395: x101 => x97
   rate = k10off * x101
396. f396: x89 => (nothing)
   rate = k11a * x89
397. f397: x91 => (nothing)
   rate = k11a * x91
398. f398: x92 => (nothing)
   rate = k11a * x92
399. f399: x96 => x97
   rate = k11a * x96
400. f400: x98 => x100
   rate = k11a * x98
401. f401: x99 => x101
   rate = k11a * x99
402. f402: x91 => (nothing)
   rate = k11a * x91
403. f403: x93 => (nothing)
   rate = k11a * x93
404. f404: x98 => x99
   rate = k11a * x98
405. f405: x100 => x101
   rate = k11a * x100
406. f406: x89 => (nothing)
   rate = k11b * x89
407. f407: x91 => (nothing)
   rate = k11b * x91
408. f408: x91 => (nothing)
   rate = k11b * x91
409. f409: x92 => (nothing)
   rate = k11b * x92
410. f410: x93 => (nothing)
   rate = k11b * x93
411. f411: x96 => x97
   rate = k11b * x96
412. f412: x98 => x99
   rate = k11b * x98
413. f413: x98 => x100
   rate = k11b * x98
414. f414: x99 => x101
   rate = k11b * x99
415. f415: x100 => x101
   rate = k11b * x100
416. f416: x88 => (nothing)
   rate = k14 * x88
417. f417: x89 => (nothing)
   rate = k14 * x89
418. f418: x90 => (nothing)
   rate = k14 * x90
419. f419: x91 => (nothing)
   rate = k14 * x91
420. f420: x92 => (nothing)
   rate = k14 * x92
421. f421: x93 => (nothing)
   rate = k14 * x93
422. f422: x94 => (nothing)
   rate = k14 * x94
423. f423: x82 => x2
   rate = k15 * x82
424. f424: x89 => (nothing)
   rate = k16off * x89
425. f425: x90 => (nothing)
   rate = k16off * x90
426. f426: x88 => (nothing)
   rate = k17offA * x88
427. f427: x91 => (nothing)
   rate = k17offB * x91
428. f428: x92 => (nothing)
   rate = k17offB * x92
429. f429: x93 => (nothing)
   rate = k17offB * x93
430. f430: x94 => (nothing)
   rate = k17offB * x94
431. f431: x4 + x104 => (nothing)
   rate = k10on * x4 * x104
432. f432: x32 + x104 => (nothing)
   rate = k10on * x32 * x104
433. f433: x102 => (nothing)
   rate = k10off * x102
434. f434: x103 => (nothing)
   rate = k10off * x103
435. f435: x4 + x102 => (nothing)
   rate = k10on * x4 * x102
436. f436: x4 + x103 => (nothing)
   rate = k10on * x4 * x103
437. f437: x32 + x102 => (nothing)
   rate = k10on * x32 * x102
438. f438: x32 + x103 => (nothing)
   rate = k10on * x32 * x103
439. f439: x105 => (nothing)
   rate = k10off * x105
440. f440: x106 => (nothing)
   rate = k10off * x106
441. f441: x107 => (nothing)
   rate = k10off * x107
442. f442: x108 => (nothing)
   rate = k10off * x108
443. f443: x102 => (nothing)
   rate = k14 * x102
444. f444: x103 => (nothing)
   rate = k14 * x103
445. f445: x104 => (nothing)
   rate = k14 * x104
446. f446: x105 => (nothing)
   rate = k14 * x105
447. f447: x106 => (nothing)
   rate = k14 * x106
448. f448: x107 => (nothing)
   rate = k14 * x107
449. f449: x108 => (nothing)
   rate = k14 * x108
450. f450: x102 => (nothing)
   rate = k16on * x102
451. f451: x103 => (nothing)
   rate = k16on * x103
452. f452: x104 => (nothing)
   rate = k16on * x104
453. f453: x105 => (nothing)
   rate = k16on * x105
454. f454: x106 => (nothing)
   rate = k16on * x106
455. f455: x107 => (nothing)
   rate = k16on * x107
456. f456: x108 => (nothing)
   rate = k16on * x108

Parameters
k10off = 0; k10on = 0; k11a = 0; k11b = 0; k12 = 0; k13 = 0; k14 = 0; k15 = 0; k16off = 0; k16on = 0; k17offA = 0; k17offB = 0
k1off = 0; k1on = 0; k2off = 0; k2on = 0; k3aoff = 0; k3aon = 0; k3boff = 0; k3bon = 0; k5off = 0; k5on = 0; k6off = 0; k6on = 0
k7 = 0; k8 = 0; k9 = 0